# Serine/threonine protein phosphatase (UniProt A9ZTK8, BMDBP00184)

Organism: Bos taurus
Type: enzyme
General function: Involved in iron ion binding

## Associated metabolites
Iron; Phosphate